1,2,3-tri-(9Z-octadecenoyl)-glycerol + H2O = 1,3-di-(9Z-octadecenoyl)-glycerol + (9Z)-octadecenoate + H(+)
Rhea reaction RHEA:38387

Left side:
- 1,2,3-tri-(9Z-octadecenoyl)-glycerol [triolein]: CHEBI:53753; formula C57H104O6, charge 0; SMILES CCCCCCCC/C=C\CCCCCCCC(=O)OCC(COC(=O)CCCCCCC/C=C\CCCCCCCC)OC(=O)CCCCCCC/C=C\CCCCCCCC
- H2O [water]: CHEBI:15377; formula H2O, charge 0; SMILES O
Right side:
- 1,3-di-(9Z-octadecenoyl)-glycerol [1,3-dioleoylglycerol]: CHEBI:75735; formula C39H72O5, charge 0; SMILES CCCCCCCC/C=C\CCCCCCCC(=O)OCC(O)COC(=O)CCCCCCC/C=C\CCCCCCCC
- (9Z)-octadecenoate [oleate]: CHEBI:30823; formula C18H33O2, charge -1; SMILES CCCCCCCC/C=C\CCCCCCCC(=O)[O-]
- H(+) [hydron]: CHEBI:15378; formula H, charge 1; SMILES [H+]
Reaction SMILES (left to right): CCCCCCCC/C=C\CCCCCCCC(=O)OCC(COC(=O)CCCCCCC/C=C\CCCCCCCC)OC(=O)CCCCCCC/C=C\CCCCCCCC.[H]O[H]>>CCCCCCCC/C=C\CCCCCCCC(=O)OCC(O)COC(=O)CCCCCCC/C=C\CCCCCCCC.CCCCCCCC/C=C\CCCCCCCC(=O)[O-].[H+]
Status: approved, chemically balanced.
Gene Ontology function: GO:0004806 triacylglycerol lipase activity
Specific form of: a triacylglycerol + H2O = a 1,3-diacylglycerol + a fatty acid + H(+) (RHEA:38495); 1,2,3-tri-(9Z-octadecenoyl)-glycerol + H2O = di-(9Z)-octadecenoylglycerol + (9Z)-octadecenoate + H(+) (RHEA:38575)

Enzymes curated in Swiss-Prot (7 proteins, 4 organisms):
- Homo sapiens (Human): PNPLA4, Patatin-like phospholipase domain-containing protein 4 (P41247; physiological direction left-to-right; experimental; PMID:15955102, PMID:17603008); PNPLA2, Patatin-like phospholipase domain-containing protein 2 (Q96AD5; physiological direction left-to-right; experimental; PMID:17603008); PNPLA3, 1-acylglycerol-3-phosphate O-acyltransferase PNPLA3 (Q9NST1; physiological direction left-to-right; experimental; PMID:21878620)
- Mus musculus (Mouse): Pnpla2, Patatin-like phospholipase domain-containing protein 2 (Q8BJ56; physiological direction left-to-right; experimental; PMID:23066022); Pnpla3, 1-acylglycerol-3-phosphate O-acyltransferase Pnpla3 (Q91WW7; physiological direction left-to-right; by similarity)
- Bos taurus (Bovine): PNPLA2, Patatin-like phospholipase domain-containing protein 2 (Q2KI18; physiological direction left-to-right; by similarity)
- Rattus norvegicus (Rat): Pnpla2, Patatin-like phospholipase domain-containing protein 2 (P0C548; physiological direction left-to-right; by similarity)

Literature: PMID:23066022, PMID:15955102, PMID:17603008
